Reactions and enzymes of one metabolic pathway
1. N5-phenyl-L-glutamine + dioxygen + NADH + H+ = gamma-glutamylanilide diol + NAD+
   enzyme:  (EC 1.14.12)
   note: natural substrates
   ids: MetaCyc RXN-15249
2. gamma-glutamylanilide diol + H2O = 1-aminocyclohexa-3,5-diene-1,2-diol + L-glutamate
   enzyme: gamma-glutamylanilide hydrolase (EC 3.5.1.123)
   note: natural substrates
   ids: MetaCyc RXN-15250
3. 1-aminocyclohexa-3,5-diene-1,2-diol = catechol + ammonium
   enzyme: no enzyme assigned
   note: natural substrates
   ids: MetaCyc RXN-15248
4. ATP + L-glutamate + aniline = ADP + phosphate + N5-phenyl-L-glutamine
   enzyme: gamma-glutamylanilide synthase (EC 6.3.1.18)
   note: natural substrates
   ids: MetaCyc RXN-14637; BRENDA BR51154
5. N5-phenyl-L-glutamine + H2O = L-glutamate + aniline
   enzyme: gamma-glutamylanilide hydrolase (EC 3.5.1.123); gamma-glutamyltransferase (EC 2.3.2.2) [Homo sapiens GGT1, GGT3P, GGT5, GGT6, GGT7; Mus musculus Ggt1, Ggt5, Ggt6, Ggt7; Saccharomyces cerevisiae S288C ECM38; Escherichia coli K-12 ggt; Arabidopsis thaliana GGT1, GGT2, GGT3; Bacillus subtilis subsp. subtilis str. 168 ggt, ywrD]
   note: natural substrates
   ids: MetaCyc RXN-15251; BRENDA BR51899
Gene names in square brackets are Swiss-Prot proteins with that EC number.

Pathway: aniline degradation (MetaCyc pathway; reactions matched in BKMS-react)